Lmna (MGI:MGI:96794)
GO-CAM causal activity model. Organism: Mus musculus.

Annotated activities:
- Lmna acts causally upstream of or within regulation of protein stability (input Suv39h1) [mutant phenotype: PMID 23695662]
- Lmna acts causally upstream of or within nuclear envelope organization [genetic interaction: PMID 15608054]
- Lmna acts causally upstream of or within negative regulation of mesenchymal cell proliferation [mutant phenotype: PMID 22886301]
- Lmna acts causally upstream of or within negative regulation of release of cytochrome c from mitochondria [mutant phenotype: PMID 21151901]
- Lmna acts causally upstream of or within positive regulation of gene expression [mutant phenotype: PMID 22886301]
- Lmna acts causally upstream of or within nucleus organization (occurs in left ventricle cardiac muscle; occurs in cardiac muscle cell) [mutant phenotype: PMID 14755333]
- Lmna acts causally upstream of or within negative regulation of extrinsic apoptotic signaling pathway [mutant phenotype: PMID 21151901]
- Lmna acts causally upstream of or within protein import into nucleus (occurs in left ventricle cardiac muscle; occurs in cardiac muscle cell) [mutant phenotype: PMID 14755333]
- Lmna acts causally upstream of or within regulation of protein localization to nucleus [mutant phenotype: PMID 22349700]
- Lmna acts causally upstream of or within protein localization to nucleus (occurs in fibroblast; primary input Lemd2) [mutant phenotype: PMID 16339967]
- Lmna acts causally upstream of or within ventricular cardiac muscle cell development (occurs in left ventricle cardiac muscle; results in development of cardiac muscle cell) [mutant phenotype: PMID 14755333]
- Lmna acts causally upstream of or within nucleus organization [genetic interaction: PMID 16511604]
- Lmna has protein binding; input Tmem201 [physical interaction: PMID 22349700]
- Lmna has protein binding; input Eftud2 [physical interaction: PMID 11739632]
- Lmna has protein binding; input Sun2 [physical interaction: PMID 16380439]
- Lmna has protein binding; input Sun1 [physical interaction: PMID 16380439]
- Lmna has protein binding; input Srsf2 [physical interaction: PMID 11739632]
Other statements:
- Lmna (located in lamin filament) [direct assay: PMID 8032679]
- Lmna (located in nuclear envelope (part of neuron; part of cerebral cortex)) [direct assay: PMID 20457914]
- Lmna (located in nuclear envelope) [direct assay: PMID 23686339]
- Lmna (located in nuclear membrane) [direct assay: PMID 11092755]
- Lmna (located in nuclear membrane) [direct assay: PMID 32175648]
- Lmna (located in nucleus) [sequence orthology: PMID 18809582]